# Cephalexin hydrochloride (USP)
KEGG drug D03438
Also called: Keftab (TN)

## Properties
- Formula: C16H17N3O4S. HCl. H2O
- Exact mass: 401.0812
- Mol weight: 401.87

## Efficacy
- Antibacterial, Cell wall biosynthesis inhibitor

## Targets
- penicillin binding protein

## Pathways of the targets
- Peptidoglycan biosynthesis (ko00550)

## Class
- Antibacterial
- DG01710  beta-Lactam antibiotic
- DG01714  Cephalosporin skeleton group
- DG01488  Cephem
- DG01774  First-generation cephalosporin

## Classification
- Anatomical Therapeutic Chemical (ATC) classification > J ANTIINFECTIVES FOR SYSTEMIC USE > J01 ANTIBACTERIALS FOR SYSTEMIC USE > J01D OTHER BETA-LACTAM ANTIBACTERIALS > J01DB First-generation cephalosporins > J01DB01 Cefalexin
- Drug groups > Antibacterial > DG01710  beta-Lactam antibiotic > DG01714  Cephalosporin skeleton group > DG01488  Cephem > DG00548  Cephalexin
- Drug groups > Antibacterial > DG01774  First-generation cephalosporin > DG00548  Cephalexin
- Antimicrobials > Antibacterials > Cell wall biosynthesis inhibitor, beta-lactam > First-generation cephalosporin

## Comment
- ATC code: J01DB01
- Chemical structure group: DG00548
- Product (DG00548): D00263<JP> D00906<US>

## Cross-references
- CAS: 105879-42-3
- PubChem: 17397578
- LigandBox: D03438
